EC 2.1.1.321: type III protein arginine methyltransferase (BRENDA)
Reaction: S-adenosyl-L-methionine + [protein]-L-arginine = S-adenosyl-L-homocysteine + [protein]-Nomega-methyl-L-arginine
Class: Transferases > Transferring one-carbon groups > Methyltransferases
Synonyms: PRMT7, Q9NVM4 {UniProt}

Protein:
- prmt-7 (Q9XW42); Caenorhabditis elegans [Jain 2019, Hadjikyriacou 2017]
- prmt7 (H2MJK7); Oryzias latipes [Li 2020]
- PRMT7 (Q582G4); Trypanosoma brucei brucei, Trypanosoma brucei brucei 927 [Jain 2019, Thakur 2019]
- Prmt7 (Q922X9); Mus musculus [Feng 2013, Ying 2015, Jain 2019, Vuong 2020, Chen 2018]
- Prmt7 (Q922X9) (isoform PRMT7); Mus musculus [Cura 2014]
- PRMT7 (Q9NVM4); Homo sapiens [Jelinic 2006, Karkhanis 2012, Baldwin 2015, Jain 2019, Liu 2020, Verma 2017, Haghandish 2019, Jain 2017]
- PRMT7 (Q9NVM4) (isoform PRMT7); Homo sapiens [Miranda 2004, Zurita-Lopez 2012, Gonsalvez 2007]

Natural substrates and products:
- S-adenosyl-L-methionine + [beta-catenin]-L-arginine -> S-adenosyl-L-homocysteine + [beta-catenin]-Nomega-methyl-L-arginine (the enzyme (PRMT7) upregulates the expression of C-MYC via methylating beta-catenin and inhibiting the ubiquitin-mediated degradation of beta-catenin); Homo sapiens [Liu 2020]
- S-adenosyl-L-methionine + [eukaryotic translation initiation factor 2alpha]-L-arginine -> S-adenosyl-L-homocysteine + [eukaryotic translation initiation factor 2alpha]-Nomega-methyl-L-arginine (PRMT7 methylates eukaryotic translation initiation factor 2alpha (eIF2alpha) and regulates its role in stress granule formation); Homo sapiens [Haghandish 2019]
- S-adenosyl-L-methionine + [histone H4R17]-L-arginine -> S-adenosyl-L-homocysteine + [histone H4R17]-Nomega-methyl-L-arginine (PRMT7-mediated monomethylation of histone H4 Arg17 regulates PRMT5 activity at Arg3 in the same protein); Homo sapiens [Jain 2017]
- S-adenosyl-L-methionine + [histone H4R17]-L-arginine -> S-adenosyl-L-homocysteine + [histone H4R17]-Nomega-methyl-L-arginine (crosstalk between PRMT7 and PRMT5, where methylation of a histone H4 peptide at R17, a PRMT7 substrate, may activate PRMT5 for methylation of R3); Homo sapiens, Mus musculus [Jain 2019]
- S-adenosyl-L-methionine + [histone H4R3]-L-arginine -> S-adenosyl-L-homocysteine + [histone H4R3]-Nomega-dimethyl-L-arginine; Homo sapiens, Mus musculus [Jain 2019]
- S-adenosyl-L-methionine + [protein]-L-arginine -> S-adenosyl-L-homocysteine + [protein]-Nomega-methyl-L-arginine (PRMT7 interacts with and methylates GLI2 on arginine residues 225 and 227 nearby a binding region of SUFU, a negative regulator of GLI2); Mus musculus [Vuong 2020]

Substrates and products:
- argininosuccinate synthetase (ASS1) specifically interacts with PRMT7 and that mutations in ASS1 at the interaction interface of PRMT7-ASS1 are detrimental. The interaction of PRMT7 with ASS1 implies that ASS1 might be a plausible substrate of PRMT7; Homo sapiens [Verma 2017]
- enzyme is capable of forming only omega-NG-monomethylarginine, not asymmetric omega-NG,NG-dimethylarginine or symmetric omega-NG,NG-dimethylarginine. No substrates: SGAGKGGKGLGKGGAKAHAK-NH2, GRG-NH2; Homo sapiens [Zurita-Lopez 2012]
- no substrate: GST-fibrillarin fusion protein containing fibrillarin residues 1-148, substrate of isoforms PRMT1, PRMT3, PRMT4, PRMT5, EC 2.1.1.319. Isoform PRMT7 neither methylates myelin basic protein or histone H2A, in vitro substrates of PRMT5; Homo sapiens [Miranda 2004]
- 2 S-adenosyl-L-methionine + [protein]-L-arginine -> 2 S-adenosyl-L-homocysteine + [protein]-Nomega-dimethyl-L-arginine (the enzyme has a strong preference for RXR motifs surrounded by basic amino acids); Homo sapiens, Mus musculus [Jain 2019]
- 3 S-adenosyl-L-methionine + SGRGKGGKGLGKGGAKRHRK-NH2 -> 3 S-adenosyl-L-homocysteine + SG-(Nomega-Me)RGKGGKGLGKGGAK-(Nomega-Me)RH-(Nomega-Me)RK-NH2; Homo sapiens [Zurita-Lopez 2012]
- 5 S-adenosyl-L-methionine + AGRGRGKAAILKAQVAARGRGRGMGRGN-NH2 -> 5 S-adenosyl-L-homocysteine + AG-(Nomega-Me)RG-(Nomega-Me)RGKAAILKAQVAA-(Nomega-Me)RG-(Nomega-Me)RGRGMG-(Nomega-Me)RGN-NH2; Homo sapiens [Zurita-Lopez 2012]
- S-adenosyl-L-methionine + [Ac-GGRGGFGGKGGCGGKGGFGGKGGFG peptide]-L-arginine -> S-adenosyl-L-homocysteine + [Ac-GGRGGFGGKGGCGGKGGFGGKGGFG peptide]-Nomega-methyl-L-arginine (peptides based on the Arg-Gly-Gly (RGG)-containing RNA binding proteins are substrates in the naked form but are not substrates in the monomethylated form); Trypanosoma brucei brucei, Trypanosoma brucei brucei 927 [Thakur 2019]
- S-adenosyl-L-methionine + [beta-catenin]-L-arginine -> S-adenosyl-L-homocysteine + [beta-catenin]-Nomega-methyl-L-arginine; Homo sapiens [Liu 2020]
- S-adenosyl-L-methionine + [eukaryotic translation initiation factor 2alpha]-L-arginine -> S-adenosyl-L-homocysteine + [eukaryotic translation initiation factor 2alpha]-Nomega-methyl-L-arginine (PRMT7 methylates eukaryotic translation initiation factor 2alpha (eIF2alpha) within an RXR motif and regulates its role in stress granule formation); Homo sapiens [Haghandish 2019]
- S-adenosyl-L-methionine + [GLI2]-L-arginine -> S-adenosyl-L-homocysteine + [GLI2]-Nomega-methyl-L-arginine (PRMT7 interacts with and methylates GLI2 on arginine residues 225 and 227 nearby a binding region of SUFU, a negative regulator of GLI2); Mus musculus [Vuong 2020]
- S-adenosyl-L-methionine + [GST-GAR]-L-arginine -> S-adenosyl-L-homocysteine + [GST-GAR]-Nomega-methyl-L-arginine; Homo sapiens [Zurita-Lopez 2012]
- S-adenosyl-L-methionine + [histone H2A]-L-arginine -> S-adenosyl-L-homocysteine + [histone H2A]-Nomega-methyl-L-arginine; Homo sapiens [Zurita-Lopez 2012]
- S-adenosyl-L-methionine + [histone H2B peptide 23-37]-L-arginine -> S-adenosyl-L-homocysteine + [histone H2B peptide 23-37]-Nomega-methyl-L-arginine; Mus musculus [Feng 2013]
- S-adenosyl-L-methionine + [histone H2B]-L-arginine -> S-adenosyl-L-homocysteine + [histone H2B]-Nomega-methyl-L-arginine; Homo sapiens [Zurita-Lopez 2012]
- S-adenosyl-L-methionine + [histone H3]-L-arginine -> S-adenosyl-L-homocysteine + [histone H3]-Nomega-methyl-L-arginine; Homo sapiens [Zurita-Lopez 2012]
- S-adenosyl-L-methionine + [histone H4 peptide 1-20]-L-arginine -> S-adenosyl-L-homocysteine + [histone H4 peptide 1-20]-Nomega-methyl-L-arginine; Mus musculus [Feng 2013]
- S-adenosyl-L-methionine + [histone H4 peptide 14-22]-L-arginine -> S-adenosyl-L-homocysteine + [histone H4 peptide 14-22]-Nomega-methyl-L-arginine; Mus musculus [Feng 2013]
- S-adenosyl-L-methionine + [histone H4R17]-L-arginine -> S-adenosyl-L-homocysteine + [histone H4R17]-Nomega-methyl-L-arginine; Homo sapiens [Jain 2017]
- S-adenosyl-L-methionine + [human histone H2B peptide]-L-arginine -> S-adenosyl-L-homocysteine + [human histone H2B peptide]-Nomega-methyl-L-arginine (Caenorhabditis elegans PRMT-7 is able to methylate synthetic human histone H2B peptides containing residues 23-37. The C. elegans enzyme recognizes the human peptide better than the Caenorhabditis elegans peptide. The histone H2B R29K peptide reduces methylation counts to a level about 40%, of that of the wild type peptide sequence. The R31K and R33K mutant peptides further decrease the activity to about 10% and 22% respectively, signifying the importance of arginine residues in a sequential R-X-R motif); Caenorhabditis elegans [Hadjikyriacou 2017]
- S-adenosyl-L-methionine + [myelin basic protein]-L-arginine -> S-adenosyl-L-homocysteine + [myelin basic protein]-Nomega-methyl-L-arginine; Homo sapiens [Zurita-Lopez 2012]
- S-adenosyl-L-methionine + [protein]-L-arginine -> S-adenosyl-L-homocysteine + [protein]-Nomega-methyl-L-arginine (substrate preference for arginine residues in R-X-R motifs with additional flanking basic amino acid residues); Homo sapiens, Mus musculus [Jain 2019]
- S-adenosyl-L-methionine + [Smb protein]-L-arginine -> S-adenosyl-L-homocysteine + [Smb protein]-Nomega-methyl-L-arginine; Homo sapiens [Zurita-Lopez 2012]
- S-adenosyl-L-methionine + acetyl-GGRGG-NH2 -> S-adenosyl-L-homocysteine + acetyl-GG-(Nomega-methyl-)RGG-NH2 (substrate is a synthetic peptide); Homo sapiens [Zurita-Lopez 2012]
- S-adenosyl-L-methionine + GGFGGRGGFG-NH2 -> S-adenosyl-L-homocysteine + GGFGG-(Nomega-methyl-)RGGFG-NH2 (substrate is a synthetic peptide; product: product is monomethylated at residue R6); Homo sapiens [Zurita-Lopez 2012]
- S-adenosyl-L-methionine + GGPGGRGGPGG-NH2 -> S-adenosyl-L-homocysteine + GGPGG-Nomega-methyl-RGGPGG (substrate is a synthetic peptide; product: enzyme catalyzes monomethylation of Arg-residues); Homo sapiens [Miranda 2004]
- S-adenosyl-L-methionine + SG-(Nomega-methyl-)RGKGGKGLGKGGAKRHRK-NH2 -> S-adenosyl-L-homocysteine + SG-(Nomega-methyl-)RGKGGKGLGKGGAK-(Nomega-methyl-)RHRK-NH2; Homo sapiens [Zurita-Lopez 2012]

Metals and ions:
- Zn2+ (a zinc ion is present in a zinc finger motif); Caenorhabditis elegans [Hadjikyriacou 2017]

Inhibitors (-):
- adenosine dialdehyde (blocks the action of PRMT7 in ccRCC cells); Homo sapiens [Liu 2020]
- NaCl (sodium chloride strongly inhibits the activity of the human enzyme. Half maximal activity is seen at about 25 mM with a peptide substrate based on histone H2B and about 200 mM for the GST-GAR protein substrate); Homo sapiens [Jain 2019]

KM:
- 0.0069 mM for [histone H2B peptide 23-37]-L-arginine (pH 7.5, 22°C); Mus musculus [Feng 2013]

kcat:
- 0.01 s-1 for [histone H2B peptide 23-37]-L-arginine (pH 7.5, 22°C); Mus musculus [Feng 2013]

kcat/KM:
- 1.5 mM-1 s-1 for [histone H2B peptide 23-37]-L-arginine (pH 7.5, 22°C); Mus musculus [Feng 2013]

Function:
- drug target (overexpressed PRMT7 in clear cell renal cell carcinoma (ccRCC) cells acts as an oncogene to promote the growth of renal cell carcinoma through regulating the beta-catenin/C-MYC axis, thereby providing new strategies and targets for the treatment of ccRCC patients); Homo sapiens [Liu 2020]
- malfunction (PRMT7-deficient mouse embryonic fibroblasts (MEFs) exhibit a premature cellular senescence with accompanied increase in the cell cycle inhibitors p16 and p21. PRMT7 depletion results in reduced Shh signaling activity in MEFs); Mus musculus [Vuong 2020]
- malfunction (defects in muscle stem cells (satellite cells) and immune cells are found in mouse Prmt7 homozygous knockout); Mus musculus [Jain 2019]
- malfunction (defects in muscle stem cells (satellite cells) and immune cells are found in mouse Prmt7 homozygous knockouts); Mus musculus [Jain 2019]
- malfunction (humans lacking PRMT7 are characterized by significant intellectual developmental delays, hypotonia, and facial dysmorphisms); Homo sapiens [Jain 2019]
- malfunction (humans lacking PRMT7 are characterized by significant intellectual developmental delays, hypotonia, and facial dysmorphisms. The overexpression of the PRMT7 gene is correlated with cancer metastasis in humans); Homo sapiens [Jain 2019]
- malfunction (knockdown of medaka prmt7 does not reduce the total number of primordial germ cells (PGCs) in vivo but significantly affects PGCs distribution during embryonic development); Oryzias latipes [Li 2020]
- malfunction (stress granule formation, in the face of eIF2alpha-dependent cellular stresses, is significantly diminished in PRMT7-knockdown); Homo sapiens [Haghandish 2019]
- metabolism (overexpression of the PRMT7 gene is correlated with cancer metastasis in humans); Homo sapiens [Jain 2019]
- physiological function (PRMT7 methylates eukaryotic translation initiation factor 2alpha and regulates its role in stress granule formation); Homo sapiens [Haghandish 2019]
- physiological function (PRMT7 negatively regulates expression of genes involved in DNA repair, including ALKBH5, APEX2, POLD1, and POLD2. PRMT7 and dimethylated histones H2AR3 and H4R3are enriched at target DNA repair genes in parental cells, whereas PRMT7 knockdown causes a significant decrease in PRMT7 recruitment and H2AR3/H4R3 methylation. Decreased PRMT7 expression also results in derepression of target DNA repair genes and enhanced cell resistance to DNA-damaging agents. BRG1 colocalizes with PRMT7 on target promoters and expression of a catalytically inactive form of BRG1results in derepression of PRMT7 target DNA repair genes); Homo sapiens [Karkhanis 2012]
- physiological function (arginine methylation is an important posttranslational modification and catalyzed by a family of protein arginine methyltransferases. PRMT7 plays important roles in multiple biological processes in mammals. PRMT7 may be involved in germ cell development in Oryzias latipes); Oryzias latipes [Li 2020]
- physiological function (arginine methyltransferase 7 (PRMT7), an epigenetic modifier, is an essential pluripotency factor that maintains the stemness of mouse embryonic stem cells (ESCs), at least in part, by down-regulating the expression of the anti-stemness microRNA (miRNA) miR-24-2. miR-221 gene-encoded miR-221-3p and miR-221-5p are anti-stemness miRNAs whose expression levels in mouse ESCs are directly repressed by PRMT7. Both miR-221-3p and miR-221-5p target the 3' untranslated regions of mRNA transcripts of the major pluripotency factors Oct4, Nanog, and Sox2 to antagonize mouse ESC stemness. miR-221-5p silences also the expression of its own transcriptional repressor PRMT7. Transfection of miR-221-3p and miR-221-5p mimics induced spontaneous differentiation of mouse ESCs. CRISPR-mediated deletion of the miR-221 gene, as well as specific antisense inhibitors of miR-221-3p and miR-221-5p, inhibit the spontaneous differentiation of PRMT7-depleted mouse ESCs. PRMT7-mediated repression of miR-221-3p and miR-221-5p expression plays a critical role in maintaining mouse ESC stemness); Mus musculus [Chen 2018]
- physiological function (imprinting control region-binding protein CTCFL/BORIS stimulates the histone-methyltransferase activity of PRMT7 via interactions with both histones and PRMT7); Homo sapiens [Jelinic 2006]
- physiological function (in human cell lines PRMT7 expression and subsequent methylation of histone H4R3 leads to repression of DNA damage repair genes such as APEX2, POLD1, and POLD2. The enzyme (PRMT7) is involved in regulation of the DNA repair machinery of the cell); Homo sapiens [Jain 2019]
- physiological function (knockdown of isoform PRMT5, EC 2.1.1.320, results in a reduction in symmetric dimethyl arginine modifcation of the SM protein set of small nuclear ribonucleoproteins. A similar effect is observed when cells are treated with siRNAs targeting methylosome protein MEP50. Isoform PRMT7 knockdown also causes a reduction in Sm protein symmetric dimethylarginine modification. Double depletion of both PRMT5 and PRMT7 does not disrupt the modification to a greater extent than either single depletion alone. PRMT7 is not able to restore symmetric dimethylarginine modification of the Sm proteins in cells that are depleted of PRMT5. Cytoplasmic small nuclear ribonucleoprotein assembly requires the activities of both PRMT5 and PRMT7, and Sm protein symmetric dimethylarginine modification is primarily required for cytoplasmic small nuclear ribonucleoprotein assembly); Homo sapiens [Gonsalvez 2007]
- physiological function (loss of PRMT7 leads to decreased mature marginal zone B cells and increased follicular B cells and promotes germinal center formation after immunization. Mice lacking PRMT7 expression in B cells secrete low levels of IgG1 and IgA. Conditional knockout mice show abnormal expression of germinal center genes (i.e., Bcl6, Prdm1, and Irf4).Overexpression of PRMT7 in the Raji and A20 cell lines derived from B cell lymphomas negatively regulates Bcl6 expression. PRMT7 can recruit histone H4R3me1 and symmetric H4R3me2 to the Bcl6 promoter); Mus musculus [Ying 2015]
- physiological function (reducing PRMT7 levels in invasive breast cancer cells using RNA interference significantly decreases cell invasion in vitro and metastasis in vivo. Overexpression of PRMT7 in non-aggressive MCF-7 cells enhances their invasiveness. PRMT7 induces the expression of matrix metalloproteinase MMP9. Invasion of aggressive breast cancer cells depleted of PRMT7 may be rescued by the exogenous expression of MMP9); Homo sapiens [Baldwin 2015]
- physiological function (the enzyme (PRMT7) catalyzes the introduction of mono methylation marks at the arginine residues of substrate proteins. PRMT7 plays important roles in the regulation of gene expression, splicing, DNA damage, paternal imprinting, cancer and metastasis); Homo sapiens [Verma 2017]
- physiological function (the enzyme (PRMT7) promotes Shh signaling via GLI2 methylation which is critical for suppression of cellular senescence. PRMT7 overexpression enhances GLI2-reporter activities that are sensitive to methylation inhibition. PRMT7 interacts with and methylates GLI2 on arginine residues 225 and 227 nearby a binding region of SUFU, a negative regulator of GLI2. This methylation interferes with GLI2-SUFU binding, leading to facilitation of GLI2 nuclear accumulation and Shh signaling. PRMT7 induces GLI2 methylation, reducing its binding to SUFU and increasing Shh signaling, ultimately leading to prevention of cellular senescence); Mus musculus [Vuong 2020]
- physiological function (the enzyme (PRMT7) regulates the expression of C-MYC, which plays an important role in promoting ccRCC cell proliferation, and it accelerates the tumor development of RCC in a C-MYC-dependent manner. It upregulates the expression of C-MYC via methylating beta-catenin and inhibiting the ubiquitin-mediated degradation of beta-catenin); Homo sapiens [Liu 2020]

Expression:
- up-regulated (isoform PRMT7 expression is significantly upregulated in both primary breast tumour tissues and in breast cancer lymph node metastases); Homo sapiens [Baldwin 2015]

Localisation:
- cytoplasm; Homo sapiens [Haghandish 2019]
- cytoplasm (entirely localized to the cytoplasmic fraction in mouse embryo fibroblasts); Mus musculus [Jain 2019]

Source tissue:
- brain; Oryzias latipes [Li 2020]
- BT-20 cell; Homo sapiens [Baldwin 2015]
- BT-549 cell; Homo sapiens [Baldwin 2015]
- embryonic stem cell; Mus musculus [Chen 2018]
- eye; Oryzias latipes [Li 2020]
- fibroblast (embryonic); Mus musculus [Jain 2019]
- gill; Oryzias latipes [Li 2020]
- heart; Oryzias latipes [Li 2020]
- HEK-293T cell; Homo sapiens [Jelinic 2006, Baldwin 2015, Jain 2019]
- HeLa cell; Homo sapiens [Karkhanis 2012, Gonsalvez 2007]
- intestine; Oryzias latipes [Li 2020]
- kidney; Oryzias latipes [Li 2020]
- liver; Oryzias latipes [Li 2020]
- MCF-7 cell; Homo sapiens [Jain 2019, Haghandish 2019]
- MDA-MB-231 cell; Homo sapiens [Baldwin 2015]
- muscle; Oryzias latipes [Li 2020]
- oocyte (expression of prmt7 in the gonads is restricted to oocytes of the ovary and spermatids/sperm of the testis); Oryzias latipes [Li 2020]
- ovary (high levels of prmt7 messenger RNA detected); Oryzias latipes [Li 2020]
- renal cell carcinoma cell (overexpression in renal cell carcinoma); Homo sapiens [Liu 2020]
- spermatid (expression of prmt7 in the gonads is restricted to oocytes of the ovary and spermatids/sperm of the testis); Oryzias latipes [Li 2020]
- spleen; Oryzias latipes [Li 2020]
- testis (high levels of prmt7 messenger RNA detected); Oryzias latipes [Li 2020]
- testis (isoform PRMT7 is expressed during embryonic testis development and interacts with imprinting control region-binding protein CTCFL/BORIS); Homo sapiens [Jelinic 2006]

Variants:
- mutation of motif I residues LDIG to AAAA creates a catalytically inactive enzyme that cannot bind AdoMet; Mus musculus [Feng 2013]
- truncated proteins consisiting of one of the two putative AdoMet-binding motifs are enzymatically inactive; Homo sapiens [Miranda 2004]
- F71A (the mutant preserves the type III (mono)methyltransferase behavior of the native enzyme); Trypanosoma brucei brucei [Thakur 2019]
- F71I (the mutation of Phe71 to Ile converts the enzyme from a type III (mono)methyltransferase into a mixed type I/II, that is, an enzyme that can now perform dimethylation); Trypanosoma brucei brucei [Thakur 2019]
- F71S (the mutant preserves the type III (mono)methyltransferase behavior of the native enzyme); Trypanosoma brucei brucei [Thakur 2019]

Subunits:
- x * 78000, calculated; Homo sapiens [Zurita-Lopez 2012]
- x * 80000, SDS-PAGE, x * 81200, calculated; Mus musculus [Feng 2013]

Molecular weight:
- 78000 Da (x * 78000, calculated); Homo sapiens [Zurita-Lopez 2012]
- 80000 Da (x * 80000, SDS-PAGE, x * 81200, calculated); Mus musculus [Feng 2013]
- 81200 Da (x * 80000, SDS-PAGE, x * 81200, calculated); Mus musculus [Feng 2013]

Temperature optimum:
- 10-25 °C; Homo sapiens, Mus musculus [Jain 2019]
- 15 °C; Caenorhabditis elegans [Hadjikyriacou 2017]

Temperature range:
- 10-37 °C (the enzyme is most active from 10°C to 25°C with less than 10% of the optimal activity at 37°C in vitro); Homo sapiens, Mus musculus [Jain 2019]
- 25-30 °C (the enzyme is much more active at 25°C than at 30°C); Caenorhabditis elegans [Hadjikyriacou 2017]

Crystal structure:
- crystal structure of full-length PRMT7 at 1.7 A resolution. The PRMT7 structure is composed of two catalytic modules in tandem forming a pseudo-dimer and contains only one AdoHcy molecule bound to the N-terminal module. The second active site is frozen in an inactive state by a conserved zinc finger located at the junction between the two PRMT modules and by the collapse of two degenerated AdoMet-binding loops; Mus musculus [Cura 2014]

Cloning:
- expression in BL21 DE3 cells; Caenorhabditis elegans [Hadjikyriacou 2017]
- expression in insect cells; Mus musculus [Feng 2013]

Application:
- medicine (isoform PRMT7 expression is significantly upregulated in both primary breast tumour tissues and in breast cancer lymph node metastases. Reducing PRMT7 levels in invasive breast cancer cells using RNA interference significantly decreases cell invasion in vitro and metastasis in vivo. Overexpression of PRMT7 in non-aggressive MCF-7 cells enhances their invasiveness. PRMT7 induces the expression of matrix metalloproteinase MMP9. Invasion of aggressive breast cancer cells depleted of PRMT7 may be rescued by the exogenous expression of MMP9); Homo sapiens [Baldwin 2015]

Names used:
- PRMT-7; Caenorhabditis elegans [Hadjikyriacou 2017]
- PRMT7; Homo sapiens, Mus musculus, Caenorhabditis elegans, Trypanosoma brucei brucei, Oryzias latipes [Miranda 2004, Cura 2014, Gonsalvez 2007, Jain 2019, Vuong 2020, Liu 2020, Chen 2018, Thakur 2019, Li 2020, Verma 2017, Haghandish 2019, Jain 2017]
- protein arginine methyltransferase 7; Mus musculus, Trypanosoma brucei brucei, Homo sapiens [Vuong 2020, Chen 2018, Thakur 2019, Verma 2017]

References:
[Miranda 2004] Miranda, T.B.; Miranda, M.; Frankel, A.; Clarke, S. PRMT7 is a member of the protein arginine methyltransferase family with a distinct substrate specificity (2004), J. Biol. Chem., 279, 22902-22907.
[Jelinic 2006] Jelinic, P.; Stehle, J.C.; Shaw, P. The testis-specific factor CTCFL cooperates with the protein methyltransferase PRMT7 in H19 imprinting control region methylation (2006), PLoS Biol., 4, e355.
[Karkhanis 2012] Karkhanis, V.; Wang, L.; Tae, S.; Hu, Y.J.; Imbalzano, A.N.; Sif, S. Protein arginine methyltransferase 7 regulates cellular response to DNA Damage by Methylating promoter histones H2A and H4 of the polymerase delta catalytic subunit gene, POLD1 (2012), J. Biol. Chem., 287, 29801-29814.
[Zurita-Lopez 2012] Zurita-Lopez, C.; Sandberg, T.; Kelly, R.; Clarke, S. Human protein arginine methyltransferase 7 (PRMT7) is a type III enzyme forming omega-NG-monomethylated arginine residues (2012), J. Biol. Chem., 287, 7859-7870.
[Cura 2014] Cura, V.; Troffer-Charlier, N.; Wurtz, J.M.; Bonnefond, L.; Cavarelli, J. Structural insight into arginine methylation by the mouse protein arginine methyltransferase 7: a zinc finger freezes the mimic of the dimeric state into a single active site (2014), Acta Crystallogr. Sect. D, 70, 2401-2412.
[Feng 2013] Feng, Y.; Maity, R.; Whitelegge, J.P.; Hadjikyriacou, A.; Li, Z.; Zurita-Lopez, C.; Al-Hadid, Q.; Clark, A.T.; Bedford, M.T.; Masson, J.Y.; Clarke, S.G. Mammalian protein arginine methyltransferase 7 (PRMT7) specifically targets RXR sites in lysine- and arginine-rich regions (2013), J. Biol. Chem., 288, 37010-37025.
[Gonsalvez 2007] Gonsalvez, G.B.; Tian, L.; Ospina, J.K.; Boisvert, F.M.; Lamond, A.I.; Matera, A.G. Two distinct arginine methyltransferases are required for biogenesis of Sm-class ribonucleoproteins (2007), J. Cell Biol., 178, 733-740.
[Ying 2015] Ying, Z.; Mei, M.; Zhang, P.; Liu, C.; He, H.; Gao, F.; Bao, S. Histone arginine methylation by PRMT7 controls germinal center formation via regulating Bcl6 transcription (2015), J. Immunol., 195, 1538-1547.
[Baldwin 2015] Baldwin, R.M.; Haghandish, N.; Daneshmand, M.; Amin, S.; Paris, G.; Falls, T.J.; Bell, J.C.; Islam, S.; Cote, J. Protein arginine methyltransferase 7 promotes breast cancer cell invasion through the induction of MMP9 expression (2015), Oncotarget, 6, 3013-3032.
[Jain 2019] Jain, K.; Clarke, S.G. PRMT7 as a unique member of the protein arginine methyltransferase family A review (2019), Arch. Biochem. Biophys., 665, 36-45 .
[Hadjikyriacou 2017] Hadjikyriacou, A.; Clarke, S.G. Caenorhabditis elegans PRMT-7 and PRMT-9 are evolutionarily conserved protein arginine methyltransferases with distinct substrate specificities (2017), Biochemistry, 56, 2612-2626 .
[Vuong 2020] Vuong, T.A.; Jeong, H.J.; Lee, H.J.; Kim, B.G.; Leem, Y.E.; Cho, H.; Kang, J.S. PRMT7 methylates and suppresses GLI2 binding to SUFU thereby promoting its activation (2020), Cell Death Differ., 27, 15-28 .
[Liu 2020] Liu, F.; Wan, L.; Zou, H.; Pan, Z.; Zhou, W.; Lu, X. PRMT7 promotes the growth of renal cell carcinoma through modulating the beta-catenin/C-MYC axis (2020), Int. J. Biochem. Cell Biol., 120, 105686 .
[Chen 2018] Chen, T.Y.; Lee, S.H.; Dhar, S.S.; Lee, M.G. Protein arginine methyltransferase 7-mediated microRNA-221 repression maintains Oct4, Nanog, and Sox2 levels in mouse embryonic stem cells (2018), J. Biol. Chem., 293, 3925-3936 .
[Thakur 2019] Thakur, A.; Hevel, J.M.; Acevedo, O. Examining product specificity in protein arginine methyltransferase 7 (PRMT7) using quantum and molecular mechanical simulations (2019), J. Chem. Inf. Model., 59, 2913-2923 .
[Li 2020] Li, F.; Zhu, H.; Hou, M.; Zhang, X.; Li, Z.; Zhao, H.; Zhou, Q.; Zhong, X. Identification, expression and functional analysis of prmt7 in medaka Oryzias latipes (2020), J. Exp. Zool. B Mol. Dev. Evol., 334, 77-87 .
[Verma 2017] Verma, M.; Charles, R.C.M.; Chakrapani, B.; Coumar, M.S.; Govindaraju, G.; Rajavelu, A.; Chavali, S.; Dhayalan, A. PRMT7 interacts with ASS1 and citrullinemia mutations disrupt the interaction (2017), J. Mol. Biol., 429, 2278-2289 .
[Haghandish 2019] Haghandish, N.; Baldwin, R.M.; Morettin, A.; Dawit, H.T.; Adhikary, H.; Masson, J.Y.; Mazroui, R.; Trinkle-Mulcahy, L.; Cote, J. PRMT7 methylates eukaryotic translation initiation factor 2alpha and regulates its role in stress granule formation (2019), Mol. Biol. Cell, 30, 778-793 .
[Jain 2017] Jain, K.; Jin, C.; Clarke, S. Epigenetic control via allosteric regulation of mammalian protein arginine methyltransferases (2017), Proc. Natl. Acad. Sci. USA, 114, 10101-10106 .